YAP1 (SGD:S000004466)
Organism: Saccharomyces cerevisiae S288C
Type: Gene Ontology causal activity model

Annotated activities:
- YAP1 has DNA-binding transcription factor activity [direct assay: PMID 11056165]
- YAP1 acts in regulation of endoplasmic reticulum unfolded protein response [mutant phenotype: PMID 27373166]
- YAP1 acts in response to heat [mutant phenotype: PMID 10809786]
- YAP1 acts in regulation of transcription by RNA polymerase II (part of cellular response to oxidative stress) [direct assay: PMID 11056165]
- YAP1 acts in response to singlet oxygen [mutant phenotype: PMID 16862604]
- YAP1 acts in positive regulation of transcription by RNA polymerase II (part of response to arsenic-containing substance) [high throughput mutant phenotypic: PMID 15575969]
Other statements:
- YAP1 (located in cytoplasm) [high throughput direct assay: PMID 22842922]
- YAP1 (located in nucleus) [direct assay: PMID 24034606]
- YAP1 (located in nucleus) [direct assay: PMID 9130715]